MNXR194617: reaction in the MetaNetX namespace

Reaction: O-(5'-adenylyl)-L-tyrosyl-[protein] + ATP = O-[5'-(adenylyl-(5'->3')-adenylyl)]-L-tyrosyl-[protein] + diphosphate
Not balanced or not checked.
Compounds:
- O-(5'-adenylyl)-L-tyrosyl-[protein] (MNXM1090765; rheaG:13846)
- ATP (MNXM3; chebi:30616), C10H12N5O13P3, charge -4, SMILES NC1=NC=NC2=C1N=CN2[C@@H]1O[C@H](COP(=O)([O-])OP(=O)([O-])OP(=O)([O-])[O-])[C@@H](O)[C@H]1O
- O-[5'-(adenylyl-(5'->3')-adenylyl)]-L-tyrosyl-[protein] (MNXM1135042; rheaG:17046)
- diphosphate (MNXM11; chebi:33019), HO7P2, charge -3, SMILES [H]OP(=O)([O-])OP(=O)([O-])[O-]

The same reaction in each source database:
- Rhea 66528: O-(5'-adenylyl)-L-tyrosyl-[protein] + ATP = O-[5'-(adenylyl-(5'->3')-adenylyl)]-L-tyrosyl-[protein] + diphosphate
